Kinetic measurements of one enzymatic reaction
Ebola virus: RNA-directed RNA polymerase (EC 2.7.7.48), A0A068J9B1, VP35 (X5GXU1). Source: Remdesivir is a direct-acting antiviral that inhibits RNA-dependent RNA polymerase from severe acute respiratory syndrome coronavirus 2 with high potency (PMID 32284326).
  - forward direction; rate law Michaelis-Menten; recombinant; pH 8, 30 °C; concentration(Remdesivir triphosphate) 0 to 1.354e-07 M, Vmax/Km(Remdesivir triphosphate) 0.28 ± 0.048, Vmax 0.7 ± 0.047, Km(Remdesivir triphosphate) 2.5e-06 ± 7.6e-07 M, concentration(unknown compound) 1e-07 M
Lassa virus: RNA-directed RNA polymerase (EC 2.7.7.48), A0A097F4L1. Source: Remdesivir is a direct-acting antiviral that inhibits RNA-dependent RNA polymerase from severe acute respiratory syndrome coronavirus 2 with high potency (PMID 32284326).
  - forward direction; rate law Michaelis-Menten; recombinant; pH 8, 30 °C; Km(Remdesivir triphosphate) 1.3e-06 ± 1.8e-07 M, Vmax 0.35 ± 0.016, concentration(Remdesivir triphosphate) 0 to 1e-05 M, concentration(unknown compound) 2e-08 M, Vmax/Km(Remdesivir triphosphate) 0.29 ± 0.059
SARS coronavirus: RNA-directed RNA polymerase (EC 2.7.7.48), rep (P0C6X7). Source: Remdesivir is a direct-acting antiviral that inhibits RNA-dependent RNA polymerase from severe acute respiratory syndrome coronavirus 2 with high potency (PMID 32284326).
  - forward direction; rate law Michaelis-Menten; recombinant; pH 8, 30 °C; Vmax/Km(Remdesivir triphosphate) 68 ± 5.4, concentration(unknown compound) 1e-07 M, concentration(Remdesivir triphosphate) 0 to 1.354e-07 M, Km(Remdesivir triphosphate) 1e-08 ± 8e-10 M, Vmax 0.7 ± 0.015
SARS-CoV-2: RNA-directed RNA polymerase (EC 2.7.7.48), rep (P0DTD1). Source: Remdesivir is a direct-acting antiviral that inhibits RNA-dependent RNA polymerase from severe acute respiratory syndrome coronavirus 2 with high potency (PMID 32284326).
  - forward direction; rate law Michaelis-Menten; recombinant; pH 8, 30 °C; Vmax 0.74 ± 0.023, Vmax/Km(Remdesivir triphosphate) 84 ± 14.3, concentration(unknown compound) 1e-07 M, concentration(Remdesivir triphosphate) 0 to 1.354e-07 M, Km(Remdesivir triphosphate) 8.9e-09 ± 1e-09 M
SARS-CoV-2: RNA-directed RNA polymerase (EC 2.7.7.48), rep (P0DTD1). Source: Remdesivir Is Effective in Combating COVID-19 because It Is a Better Substrate than ATP for the Viral RNA-Dependent RNA Polymerase (PMID 33283177).
  - forward direction; recombinant; pH 7, 37 °C; concentration(RNA) 1e-07 M, concentration(Remdesivir triphosphate) 3.5e-06 to 0.000315 M, concentration(unknown compound) 1.5e-06 M, kcat 68 ± 2 s^-1, Km(Remdesivir triphosphate) 5.3e-05 ± 2e-06 M, kcat/Km(Remdesivir triphosphate) 1.29e+06 ± 6e+04 M^-1 s^-1
  - forward direction; recombinant; pH 7, 37 °C; kcat/Km(Remdesivir triphosphate) 1.9e+05 ± 1e+04 M^-1 s^-1, kcat 3.62 ± 0.04 s^-1, concentration(Remdesivir triphosphate) 3.5e-06 to 0.000315 M, concentration(unknown compound) 1.5e-06 M, concentration(RNA) 1e-07 M, Km(Remdesivir triphosphate) 1.9e-05 ± 1e-06 M
  - forward direction; recombinant; pH 7, 37 °C; kcat 3.76 ± 0.07 s^-1, kcat/Km(Remdesivir triphosphate) 1.8e+05 ± 1e+04 M^-1 s^-1, Km(Remdesivir triphosphate) 2.1e-05 ± 2e-06 M, concentration(unknown compound) 1.5e-06 M, concentration(RNA) 1e-07 M, concentration(Remdesivir triphosphate) 3.5e-06 to 0.000315 M

Reaction: RNA + Remdesivir triphosphate <-> Diphosphate + RNA (SABIO-RK)